# Wnt10a
Organism: Mus musculus
Protein name: Protein Wnt-10a

Receptors in cell-cell communication lists:
- Fzd1 (Frizzled-1): listed by ConnectomeDB2025, OmniPath ligrecextra; inferred from the human pair; stimulation; PMID 28733458
- Fzd1+Lrp5: listed by CellChatDB v2, LIANA mouse consensus; WNT signalling; secreted signaling; KEGG: mmu04310; PMID 23209147
- Fzd1+Lrp6: listed by CellChatDB v2, LIANA mouse consensus; WNT signalling; secreted signaling; KEGG: mmu04310; PMID 23209147
- Fzd10 (Frizzled-10): listed by CellTalkDB, ConnectomeDB2025; PMID 29844390
- Fzd10+Lrp5: listed by CellChatDB v2, LIANA mouse consensus; WNT signalling; secreted signaling; KEGG: mmu04310; PMID 23209147
- Fzd10+Lrp6: listed by CellChatDB v2, LIANA mouse consensus; WNT signalling; secreted signaling; KEGG: mmu04310; PMID 23209147
- Fzd2+Lrp5: listed by CellChatDB v2, LIANA mouse consensus; WNT signalling; secreted signaling; KEGG: mmu04310; PMID 23209147
- Fzd2+Lrp6: listed by CellChatDB v2, LIANA mouse consensus; WNT signalling; secreted signaling; KEGG: mmu04310; PMID 23209147
- Fzd3+Lrp5: listed by CellChatDB v2, LIANA mouse consensus; WNT signalling; secreted signaling; KEGG: mmu04310; PMID 23209147
- Fzd3+Lrp6: listed by CellChatDB v2, LIANA mouse consensus; WNT signalling; secreted signaling; KEGG: mmu04310; PMID 23209147
- Fzd4+Lrp5: listed by CellChatDB v2, LIANA mouse consensus; WNT signalling; secreted signaling; KEGG: mmu04310; PMID 23209147
- Fzd4+Lrp6: listed by CellChatDB v2, LIANA mouse consensus; WNT signalling; secreted signaling; KEGG: mmu04310; PMID 23209147
- Fzd5+Lrp5: listed by CellChatDB v2, LIANA mouse consensus; WNT signalling; secreted signaling; KEGG: mmu04310; PMID 23209147
- Fzd5+Lrp6: listed by CellChatDB v2, LIANA mouse consensus; WNT signalling; secreted signaling; KEGG: mmu04310; PMID 23209147
- Fzd6+Lrp5: listed by CellChatDB v2, LIANA mouse consensus; WNT signalling; secreted signaling; KEGG: mmu04310; PMID 23209147
- Fzd6+Lrp6: listed by CellChatDB v2, LIANA mouse consensus; WNT signalling; secreted signaling; KEGG: mmu04310; PMID 23209147
- Fzd7+Lrp5: listed by CellChatDB v2, LIANA mouse consensus; WNT signalling; secreted signaling; KEGG: mmu04310; PMID 23209147
- Fzd7+Lrp6: listed by CellChatDB v2, LIANA mouse consensus; WNT signalling; secreted signaling; KEGG: mmu04310; PMID 23209147
- Fzd8+Lrp5: listed by CellChatDB v2, LIANA mouse consensus; WNT signalling; secreted signaling; KEGG: mmu04310; PMID 23209147
- Fzd8+Lrp6: listed by CellChatDB v2, LIANA mouse consensus; WNT signalling; secreted signaling; KEGG: mmu04310; PMID 23209147
- Fzd9+Lrp5: listed by CellChatDB v2, LIANA mouse consensus; WNT signalling; secreted signaling; KEGG: mmu04310; PMID 23209147
- Fzd9+Lrp6: listed by CellChatDB v2, LIANA mouse consensus; WNT signalling; secreted signaling; KEGG: mmu04310; PMID 23209147
- Lrp6 (Low-density lipoprotein receptor-related protein 6): listed by ConnectomeDB2025, NicheNet v1; inferred from the human pair; predicted; PMID 20713706
- Fzd3 (Frizzled-3): listed by NicheNet v1; predicted
- Fzd5 (Frizzled-5): listed by ConnectomeDB2025; inferred from the human pair; PMID 28733458
- Fzd8 (Frizzled-8): listed by ConnectomeDB2025; inferred from the human pair; PMID 28733458
- Lrp5 (Low-density lipoprotein receptor-related protein 5): listed by NicheNet v1; predicted